TIPARP (Homo sapiens): relations recorded in HumanCyc
The pairs below are inferred automatically from reactions and complexes. Any citations are for those, not for the pair itself.

TIPARP catalyses a step that precedes the step catalysed by NAMPT [PMID 16783377]; NNMT.
TIPARP controls production of nicotinamide.